Enzyme: Transferred to 3.4.19.9
EC 3.4.22.12
Class: Hydrolases > Acting on peptide bonds (peptidases) > Cysteine endopeptidases

Comment:
- Transferred entry: gamma-glutamyl hydrolase. Now EC 3.4.19.9, gamma-glutamyl hydrolase

History:
- EC 3.4.22.12 created 1978, deleted 1992
